L-leucine biosynthesis in Azobacteroides pseudotrichonymphae genomovar. CFP2

Class: Amino-acid biosynthesis

Sub-pathway: L-leucine from 3-methyl-2-oxobutanoate
Step 2 of 4: 3-isopropylmalate dehydratase small subunit, gene leuD (CFPG_591), UniProt B6YRN2, EC 4.2.1.33
  (2R,3S)-3-isopropylmalate = (2S)-2-isopropylmalate [RHEA:32287]
  Function: Catalyzes the isomerization between 2-isopropylmalate and 3-isopropylmalate, via the formation of 2-isopropylmaleate.
  Evidence for the pathway: by sequence model
